Caption: The hypothesis that BLA and IL facilitate fear extinction through different signaling pathways. (A) In the BLA, KNT-127 exerts extinction-facilitating effect via ERK/MEK pathway. (B) In the IL, KNT-127 exerts extinction-facilitating effect via PI3K/Akt pathway. KNT-127 acting on DOPs on GABAergic interneuron in the BLA and IL produce the disinhibition of glutamatergic neurons.
Paper: Selective δ-Opioid Receptor Agonist, KNT-127, Facilitates Contextual Fear Extinction via Infralimbic Cortex and Amygdala in Mice. Ayako Kawaminami, et al. Front Behav Neurosci. 2022;16:808232. PMC8899726, F9
Pathway figure: Selective D-Opioid Receptor Agonist, KNT-127, Facilitates Contextual Fear Extinction via Infralimbic Cortex and Amygdala in Mice
